A compound

Properties:
  Formula: C15H26O
  Exact mass: 222.1984
  Mol weight: 222.37

Reactions:
  trans,trans-Farnesyl diphosphate + H2O <=> this compound + Diphosphate (R08374, EC 4.2.3.48)
  this compound + [Reduced NADPH---hemoprotein reductase] + Oxygen <=> (3E)-4,8-Dimethylnona-1,3,7-triene + But-3-en-2-one + [Oxidized NADPH---hemoprotein reductase] + 2 H2O (R11949, EC 1.14.14.59)

Pathways:
  Sesquiterpenoid and triterpenoid biosynthesis (map00909)
  Biosynthesis of terpenoids and steroids (map01062)
  Metabolic pathways (map01100)

Classification:
  Lipids > PR  Prenol lipids > PR01 Isoprenoids > PR0103 C15 isoprenoids (sesquiterpenes) > PR010301 Acyclic farnesane sesquiterpenoids
  Phytochemical compounds > Terpenoids > Sesquiterpenoids (C15) > Farnesenes

This compound is Nerolidol.
KEGG compound C09704
Also called: (3S,6E)-Nerolidol

Cross-references:
  CAS: 7212-44-4
  PubChem: 11893
  LIPIDMAPS: LMPR0103010005
  KNApSAcK: C00003166
  NIKKAJI: J8.909E
